Subunit: CD69
Organism: Homo sapiens

Complexes listed under this subunit:
- CD69 x2 [PDB; PDB:1e8i, PDB:3cck, PDB:3hup]